2-(methylamino)isobutyric acid
Rattus norvegicus, Comparative Toxicogenomics Database, MeSH C017911

Interactions in context:
- IGF1 protein results in increased uptake of 2-(methylamino)isobutyric acid (PMID 1928324)
- oxophenylarsine inhibits the reaction [IGF1 protein results in increased uptake of 2-(methylamino)isobutyric acid] (PMID 1928324)
- INS1 protein results in increased transport of 2-(methylamino)isobutyric acid (PMID 1847587)
- INS1 protein results in increased uptake of 2-(methylamino)isobutyric acid (PMID 9877156)
- Wortmannin inhibits the reaction [INS1 protein results in increased uptake of 2-(methylamino)isobutyric acid] (PMID 9877156)

Effects on cell and tissue processes:
- 2-(methylamino)isobutyric acid results in decreased excitatory postsynaptic potential, in Hippocampus (PMID 17715355)
